Protein: Ppfia1 (protein tyrosine phosphatase, receptor type, f polypeptide (PTPRF), interacting protein (liprin), alpha 1)
Species: Mus musculus
Database: PhosphoSitePlus regulatory sites
Protein type: Cell adhesion; Motility/polarity/chemotaxis
UniProt: B2RXW8

Modified sites with a known effect (1):
- T700 phosphorylation: PPGSGRStPRRVPHS | function: molecular association, regulation; intracellular localization | protein binding: PSD-95 (disrupted) | note: regulates synaptic plasticity | PMID 28760951
